Canonical TGFB Signaling and Its Contribution to Endometrial Cancer Development and Progression—Underestimated Target of Anticancer Strategies
Canonical TGFβ Signaling and Its Contribution to Endometrial Cancer Development and Progression—Underestimated Target of Anticancer Strategies. Piotr K. Zakrzewski. J Clin Med. 2021 Sep;10(17):3900. PMC8432036, F2

Canonical TGFβ pathway. The first step in TGFβ canonical pathway is an interaction of the dimeric TGFβ ligand with a tetrameric receptor complex consisting of two pairs of TGFβRIs and TGFβRIIs. The activated dimer of TGFβRIIs due to its constitutive kinase activity phosphorylates TGFβRIs. The ligand-induced activation of TGFβRIIs with following phosphorylation of TGFβRIs results in release from TGFβRI an inhibitory FKBP12 protein, what promotes the activation of TGFβRI kinase domains. The signal propagation occurs when activated TGFβRs tetramer phosphorylates cytoplasmic Smad2/3 proteins complex. The SARA protein stabilizes the interaction of Smad2/3 complex with TGFβRIs. An activated Smad2/3 complex translocates to the nucleus, and together with Smad4 and other transcription factors and/or cofactors, activate an expression of TGFβ responsive genes. Smad7 antagonizes TGFβ induced signaling by an association with the activated TGFβRI receptor, thus blocking an interaction, activation, and phosphorylation of Smad2 effectors. Smad7 can also disrupt the Smad-DNA complex formation in the nucleus, thereby altering cell responsiveness to TGFβ at the transcriptomic level. FKBP12: immunophilin 12-kD FK506 binding protein; SARA: Smad anchor for receptor activation.

Possible Homo sapiens genes, matched automatically to the figure's text: TGFBR1, SMAD7, SMAD2, SMAD3, SMAD4
